# Cytochrome b (UniProt Q3S217, BMDBP01503)

Organism: Bos taurus
Type: enzyme
General function: Energy production and conversion
Specific function: Component of the ubiquinol-cytochrome c reductase complex (complex III or cytochrome b-c1 complex) that is part of the mitochondrial respiratory chain. The b-c1 complex mediates electron transfer from ubiquinol to cytochrome c. Contributes to the generation of a proton gradient across the mitochondrial membrane that is then used for ATP synthesis.

## Associated metabolites
Heme